Beta-hexosaminidase Amuc_2018 (gene (GENBANK) BETA-N-ACETYLHEXOSAMINIDASE, UniProt B2UP57, HMDBP13966); also called Beta-N-acetylhexosaminidase Am2301

Organism: Akkermansia muciniphila ATCC BAA-835
EC: 3.2.1.52
Specific function: Hydrolyzes terminal GlcNAc residues from terminally unbranched N-glycans and from chitobiose. Hydrolyzes beta-1,6-linked N-acetylglucosamine and beta-1,4-linked N-acetylgalactosamine from pNP-alpha-GalNAc[beta1,3Gal]beta1,6GlcNAc and pNP-beta-GlcNAc-beta1,4-GalNAc substrates, respectively, as well as beta-1,2-linked N-acetylglucosamine units from the non-reducing end of N-glycans. Hydrolyzes GlcNAc residues linked to alpha1,3- or alpha1,6-mannose branch, but has low activity on substrates with more than one GlcNAc residue on one of the mannose branches. Releases terminal GlcNAc moieties from the N-glycopeptide Gly-Glu-Asn-(GlcNAc2Man3GlcNAc2)-Arg with high efficiency. Has moderate hydrolytic activity on the chitobiose moiety of N-glycopeptide substrate Gly-Glu-Asn-(GlcNAc2)-Arg. Does not hydrolyze GlcNAc residues from N-glycan structures bearing a bisecting GlcNAc moiety (beta1,4-linked GlcNAc to the beta1,4-linked core mannose) (PubMed:29304441). Potentially capable of cleaving the specific glycoside linkages in the process of mucin degradation in human intestinal tract (Probable). Hydrolyzes synthetic substrate pNP-beta-GlcNAc with high activity and pNP-beta-GalNAc to a lesser extent (PubMed:29304441, PubMed:30846208). Does not hydrolyze pNP-beta-glucose, pNP-beta-galactose, pNP-alpha-glucose, pNP-alpha-galactose, pNP-alpha-GlcNAc or pNP-alpha-fucose (PubMed:29304441).
Domains: Glyco_hydro_20 (PF00728), Glyco_hydro_20b (PF02838)

Pathways:
Amino sugar and nucleotide sugar metabolism (map00520); Other glycan degradation (map00511)

Gene Ontology:
Biological process: carbohydrate metabolic process
Molecular function: beta-N-acetylhexosaminidase activity; N-acetyl-beta-D-galactosaminidase activity

References:
PMID 21390229, PMID 29304441, PMID 30846208